Alternate Carbon Metabolism in Shigella sonnei Ss046
Subsystem of iSSON_1240, a genome-scale metabolic model of Shigella sonnei Ss046. It holds 171 reactions and 139 genes.

reaction | equation | compartment | EC | gene rule | PMID
A5PISO: Arabinose-5-phosphate isomerase | D-Ribulose 5-phosphate ⇌ D-Arabinose 5-phosphate | cytosol | 5.3.1.13 | yrbH or gutQ | -
3HCINNMH: 3-hydroxycinnamate hydroxylase | 3-hydroxycinnamic acid + H+ + Nicotinamide adenine dinucleotide - reduced + O2 → 2,3-dihydroxicinnamic acid + H2O + Nicotinamide adenine dinucleotide | cytosol | 1.14.13.127 | mhpA | -
DHCINDO: 2,3-dihydroxycinnamate 1,2-dioxygenase | 2,3-dihydroxicinnamic acid + O2 → H+ + 2-hydroxy-6-ketononatrienedioate | cytosol | 1.13.11.16 | mhpB | -
3HPPPNH: 3-(3-hydroxy-phenyl)propionate hydroxylase | 3-(3-hydroxy-phenyl)propionate + H+ + Nicotinamide adenine dinucleotide - reduced + O2 → 3-(2,3-Dihydroxyphenyl)propanoate + H2O + Nicotinamide adenine dinucleotide | cytosol | 1.14.13.127 | mhpA | -
HPPPNDO: 2,3-dihydroxypheylpropionate 1,2-dioxygenase | 3-(2,3-Dihydroxyphenyl)propanoate + O2 → H+ + 2-Hydroxy-6-oxonona-2,4-diene-1,9-dioate | cytosol | 1.13.11.16 | mhpB | -
AAMYL: Alpha-amylase | 1,4-alpha-D-glucan → Maltohexaose | cytosol | - | amyA | -
AMALT4: Amylomaltase (maltohexaose) | Maltose + Maltohexaose → D-Glucose + Maltoheptaose | cytosol | 2.4.1.25 | malQ | -
GLCATr: D-glucose O-acetyltransferase | Acetyl-CoA + D-Glucose ⇌ 6-Acetyl-D-glucose + Coenzyme A | cytosol | 2.3.1.79 | ylaD | -
XYLI2: Xylose isomerase | D-Glucose ⇌ D-Fructose | cytosol | 5.3.1.5 | xylA | -
HEX7: Hexokinase (D-fructose:ATP) | ATP + D-Fructose → ADP + D-Fructose 6-phosphate + H+ | cytosol | 2.7.1.1, 2.7.1.4 | yajF | -
F6PP: D-fructose 6-phosphate phosphatase | D-Fructose 6-phosphate + H2O → D-Fructose + Phosphate | cytosol | - | SSON_0804 | -
M1PD: Mannitol-1-phosphate 5-dehydrogenase | D-Mannitol 1-phosphate + Nicotinamide adenine dinucleotide ⇌ D-Fructose 6-phosphate + H+ + Nicotinamide adenine dinucleotide - reduced | cytosol | 1.1.1.17 | mtlD | -
MAN6PI: Mannose-6-phosphate isomerase | D-Mannose 6-phosphate ⇌ D-Fructose 6-phosphate | cytosol | 5.3.1.8 | manA | -
MLTG5: Maltodextrin glucosidase (maltoheptaose) | H2O + Maltoheptaose → D-Glucose + Maltohexaose | cytosol | 3.2.1.20 | malZ | -
MLTG4: Maltodextrin glucosidase (maltohexaose) | H2O + Maltohexaose → D-Glucose + Maltopentaose | cytosol | 3.2.1.20 | malZ | -
AMALT3: Amylomaltase (maltopentaose) | Maltose + Maltopentaose → D-Glucose + Maltohexaose | cytosol | 2.4.1.25 | malQ | -
MLTP2: Maltodextrin phosphorylase (maltohexaose) | Maltohexaose + Phosphate ⇌ D-Glucose 1-phosphate + Maltopentaose | cytosol | 2.4.1.1 | malP | -
MLTP1: Maltodextrin phosphorylase (maltopentaose) | Maltopentaose + Phosphate ⇌ D-Glucose 1-phosphate + Maltotetraose | cytosol | 2.4.1.1 | malP | -
MLTP3: Maltodextrin phosphorylase (maltoheptaose) | Maltoheptaose + Phosphate ⇌ D-Glucose 1-phosphate + Maltohexaose | cytosol | 2.4.1.1 | malP | -
PGMT: Phosphoglucomutase | D-Glucose 1-phosphate ⇌ D-Glucose 6-phosphate | cytosol | 5.4.2.2, 5.4.2.8, 5.4.2.5 | yqaB or pgm | -
FRULYSDG: Fructoselysine phosphate deglycase | Fructoselysine Phosphate + H2O ⇌ D-Glucose 6-phosphate + L-Lysine | cytosol | - | yhfN | -
TRE6PS: Alpha,alpha-trehalose-phosphate synthase (UDP-forming) | D-Glucose 6-phosphate + UDPglucose → H+ + Alpha,alpha'-Trehalose 6-phosphate + UDP | cytosol | 2.4.1.15 | otsA | -
TRE6PH: Trehalose-6-phosphate hydrolase | H2O + Alpha,alpha'-Trehalose 6-phosphate → D-Glucose 6-phosphate + D-Glucose | cytosol | 3.2.1.93, 3.2.1.122 | treC | -
TRE6PP: Trehalose-phosphatase | H2O + Alpha,alpha'-Trehalose 6-phosphate → Phosphate + Trehalose | cytosol | 3.1.3.12 | otsB | -
TREH: Alpha,alpha-trehalase | H2O + Trehalose → 2 D-Glucose | cytosol | 3.2.1.28 | treF | -
UGLT: UDPglucose--hexose-1-phosphate uridylyltransferase | Alpha-D-Galactose 1-phosphate + UDPglucose ⇌ D-Glucose 1-phosphate + UDPgalactose | cytosol | 2.7.7.12 | galT | -
UDPG4E: UDPglucose 4-epimerase | UDPglucose ⇌ UDPgalactose | cytosol | 5.1.3.2 | galE | -
AMALT2: Amylomaltase (maltotetraose) | Maltose + Maltotetraose → D-Glucose + Maltopentaose | cytosol | 2.4.1.25 | malQ | -
MLTG3: Maltodextrin glucosidase (maltopentaose) | H2O + Maltopentaose → D-Glucose + Maltotetraose | cytosol | 3.2.1.20, 3.2.1.74 | malZ | -
MLTG2: Maltodextrin glucosidase (maltotetraose) | H2O + Maltotetraose → D-Glucose + Maltotriose | cytosol | - | malZ | -
AMALT1: Amylomaltase (maltotriose) | Maltose + Maltotriose → D-Glucose + Maltotetraose | cytosol | 2.4.1.25 | malQ | -
MLTG1: Maltodextrin glucosidase (maltotriose) | H2O + Maltotriose → D-Glucose + Maltose | cytosol | 3.2.1.20 | malZ | -
MALTATr: Maltose O-acetyltransferase | Acetyl-CoA + Maltose ⇌ Acetyl-maltose + Coenzyme A | cytosol | 2.3.1.79 | ylaD | -
AB6PGH: Arbutin 6-phosphate glucohydrolase | Arbutin 6-phosphate + H2O → D-Glucose 6-phosphate + Hydroquinone | cytosol | 3.2.1.86 | bglA | -
ACACCT: Acetyl-CoA:acetoacetyl-CoA transferase | Acetoacetate + Acetyl-CoA → Acetoacetyl-CoA + Acetate | cytosol | 2.8.3.9, 2.8.3.8 | atoD and atoA | -
ADNUC: Adenosine hydrolase | Adenosine + H2O → Adenine + D-Ribose | cytosol | 3.2.2.8, 3.2.2.7, 3.2.2.1 | yaaF | -
RBK: Ribokinase | ATP + D-Ribose → ADP + H+ + Alpha-D-Ribose 5-phosphate | cytosol | 2.7.1.15 | rbsK | -
PPM: Phosphopentomutase | Alpha-D-Ribose 1-phosphate ⇌ Alpha-D-Ribose 5-phosphate | cytosol | 5.4.2.7, 5.4.2.2 | deoB | -
R5PP: Ribose 5-phosphate phosphatase | H2O + Alpha-D-Ribose 5-phosphate → Phosphate + D-Ribose | cytosol | - | SSON_0804 | -
ACM6PH: N-acetylmuramate 6-phosphate hydrolase | N-acetylmuramate 6-phosphate + H2O → N-Acetyl-D-glucosamine 6-phosphate + D-Lactate | cytosol | 4.2.1.126 | yfeU | -
AGDC: N-acetylglucosamine-6-phosphate deacetylase | N-Acetyl-D-glucosamine 6-phosphate + H2O → Acetate + D-Glucosamine 6-phosphate | cytosol | 3.5.1.25 | nagA | -
G6PDA: Glucosamine-6-phosphate deaminase | D-Glucosamine 6-phosphate + H2O → D-Fructose 6-phosphate + Ammonium | cytosol | 3.5.99.6 | nagB | -
AMANAPEr: N-acetylmannosamine 6-phosphate epimerase | N-Acetyl-D-mannosamine 6-phosphate ⇌ N-Acetyl-D-glucosamine 6-phosphate | cytosol | 5.1.3.9 | yhcJ | -
ACNML: N-Acetylneuraminate lyase | N-Acetylneuraminate → N-Acetyl-D-mannosamine + Pyruvate | cytosol | 4.1.3.3 | nanA | -
AMANK: N-acetyl-D-mannosamine kinase | N-Acetyl-D-mannosamine + ATP → N-Acetyl-D-mannosamine 6-phosphate + ADP + H+ | cytosol | 2.7.1.60 | yhcI | -
ALCD19: Alcohol dehydrogenase (glycerol) | D-Glyceraldehyde + H+ + Nicotinamide adenine dinucleotide - reduced ⇌ Glycerol + Nicotinamide adenine dinucleotide | cytosol | 1.1.1.72, 1.1.1.21 | adhC | -
GLYK: Glycerol kinase | ATP + Glycerol → ADP + Glycerol 3-phosphate + H+ | cytosol | 2.7.1.30 | glpK | -
G3PD2: Glycerol-3-phosphate dehydrogenase (NADP) | Glycerol 3-phosphate + Nicotinamide adenine dinucleotide phosphate ⇌ Dihydroxyacetone phosphate + H+ + Nicotinamide adenine dinucleotide phosphate - reduced | cytosol | 1.1.1.94 | gpsA | -
FCLPA: L-fuculose 1-phosphate aldolase | L-Fuculose 1-phosphate ⇌ Dihydroxyacetone phosphate + L-Lactaldehyde | cytosol | 4.1.2.17 | ygbL or fucA | -
RMPA: Rhamnulose-1-phosphate aldolase | L-Rhamnulose 1-phosphate ⇌ Dihydroxyacetone phosphate + L-Lactaldehyde | cytosol | 4.1.2.19 | rhaD | -
LCARS: Lacaldehyde reductase (S-propane-1,2-diol forming) | H+ + L-Lactaldehyde + Nicotinamide adenine dinucleotide - reduced ⇌ (S)-Propane-1,2-diol + Nicotinamide adenine dinucleotide | cytosol | 1.1.1.77 | fucO | -
PPDD: Propanediol dehydratase | (S)-Propane-1,2-diol → H2O + Propanal | cytosol | 4.2.1.28 | pduD and pduC and pduE | -
12PPDt: S-Propane-1,2-diol facilitated transport | (S)-Propane-1,2-diol [extracellular space] ⇌ (S)-Propane-1,2-diol [cytosol] | several | - | pduF | -
G3PT: Glycerol-3-phosphatase | Glycerol 3-phosphate + H2O → Glycerol + Phosphate | cytosol | 3.1.3.2, 3.1.3.21 | SSON_0804 | -
GLYCDx: Glycerol dehydrogenase | Glycerol + Nicotinamide adenine dinucleotide → Dihydroxyacetone + H+ + Nicotinamide adenine dinucleotide - reduced | cytosol | 1.1.1.6 | gldA | -
ALDD4: Aldehyde dehydrogenase (butanal, NAD) | Butanal + H2O + Nicotinamide adenine dinucleotide → Butyrate (n-C4:0) + 2 H+ + Nicotinamide adenine dinucleotide - reduced | cytosol | - | - | -
BUTCT: Acetyl-CoA:butyrate-CoA transferase | Acetyl-CoA + Butyrate (n-C4:0) → Acetate + Butanoyl-CoA | cytosol | 2.8.3.8 | atoD and atoA | -
ALTRH: Altronate hydrolase | D-Altronate → 2-Dehydro-3-deoxy-D-gluconate + H2O | cytosol | 4.2.1.7 | uxaA | -
DDGLK: 2-dehydro-3-deoxygluconokinase | 2-Dehydro-3-deoxy-D-gluconate + ATP → 2-Dehydro-3-deoxy-D-gluconate 6-phosphate + ADP + H+ | cytosol | 2.7.1.45, 2.7.1.178 | kdgK | -
ASCBPL: L-ascorbate 6-phosphate lactonase | L-ascorbate-6-phosphate + H2O → 3-keto-L-gulonate-6-phosphate + H+ | cytosol | 3.1.1.- | yjfR | -
KG6PDC: 3-keto-L-gulonate 6-phosphate decarboxylase | 3-keto-L-gulonate-6-phosphate + H+ → CO2 + L-Xylulose 5-phosphate | cytosol | 4.1.1.85 | sgaH | -
X5PL3E: L-xylulose 5-phosphate 3-epimerase | L-Xylulose 5-phosphate → L-Ribulose 5-phosphate | cytosol | 5.-.-.-, 5.1.3.22 | sgaU | -
RBP4E: L-ribulose-phosphate 4-epimerase | L-Ribulose 5-phosphate ⇌ D-Xylulose 5-phosphate | cytosol | 5.1.3.4 | sgaE or araD | -
ARAI: L-arabinose isomerase | L-Arabinose ⇌ L-Ribulose | cytosol | 5.3.1.4, 5.3.1.5 | araA | -
RBK_L1: L-ribulokinase (L-ribulose) | ATP + L-Ribulose → ADP + H+ + L-Ribulose 5-phosphate | cytosol | 2.7.1.16 | araB | -
CINNDO: Cinnamate dioxygenase | Trans-Cinnamate + H+ + Nicotinamide adenine dinucleotide - reduced + O2 → Cis-3-(3-carboxyethenyl)-3,5-cyclohexadiene-1,2-diol + Nicotinamide adenine dinucleotide | cytosol | 1.14.12.19 | hcaA1 and hcaA2 and hcaC and hcaD | -
DHCIND: 2,3-dihydroxycinnamate dehydrogenase | Cis-3-(3-carboxyethenyl)-3,5-cyclohexadiene-1,2-diol + Nicotinamide adenine dinucleotide → 2,3-dihydroxicinnamic acid + H+ + Nicotinamide adenine dinucleotide - reduced | cytosol | 1.3.1.87 | hcaB | -
DAPAL: 2,3-diaminopropionate amonnia lyase | 2,3-diaminopropionate + H2O → 2 Ammonium + Pyruvate | cytosol | 4.3.1.15 | ygeX | -
DHPTDNR: Dihydropteridine reductase | 6,7-Dihydropteridine + 3 H+ + Nicotinamide adenine dinucleotide phosphate - reduced → Nicotinamide adenine dinucleotide phosphate + 5,6,7,8-tetrahydropteridine | cytosol | 1.5.1.34 | nfnB | - Closed in the default model.
DHPTDNRN: Dihydropteridine reductase (NADH) | 6,7-Dihydropteridine + 3 H+ + Nicotinamide adenine dinucleotide - reduced → Nicotinamide adenine dinucleotide + 5,6,7,8-tetrahydropteridine | cytosol | 1.5.1.34 | nfnB | - Closed in the default model.
DC6PH: Diacetylchitobiose-6-phosphate hydrolase | Diacetylchitobiose-6-phosphate + H2O → N-Acetyl-D-glucosamine 6-phosphate + N-Acetyl-D-glucosamine | cytosol | - | celF | -
DKGLCNR1: 2,5-diketo-D-gluconate reductase | 2,5-diketo-D-gluconate + H+ + Nicotinamide adenine dinucleotide phosphate - reduced → 2-Dehydro-L-gulonate + Nicotinamide adenine dinucleotide phosphate | cytosol | - | yafB or yqhE | -
2DGULRGx: 2-Dehydro-L-gulonate reductase to gluconate (NADH) | 2-Dehydro-L-gulonate + H+ + Nicotinamide adenine dinucleotide - reduced → D-Gluconate + Nicotinamide adenine dinucleotide | cytosol | - | yiaE | -
5DGLCNR: 5-dehydro-D-gluconate reductase | 5-Dehydro-D-gluconate + H+ + Nicotinamide adenine dinucleotide phosphate - reduced ⇌ D-Gluconate + Nicotinamide adenine dinucleotide phosphate | cytosol | 1.1.1.69 | idnO | -
GNK: Gluconokinase | ATP + D-Gluconate → 6-Phospho-D-gluconate + ADP + H+ | cytosol | 2.7.1.12 | idnK or gntK | -
2DGULRGy: 2-Dehydro-L-gulonate reductase to gluconate (NADPH) | 2-Dehydro-L-gulonate + H+ + Nicotinamide adenine dinucleotide phosphate - reduced → D-Gluconate + Nicotinamide adenine dinucleotide phosphate | cytosol | - | yiaE | -
2DGULRx: 2-dehydro-L-gulonate reductase (NADH) | 2-Dehydro-L-gulonate + H+ + Nicotinamide adenine dinucleotide - reduced → L-Idonate + Nicotinamide adenine dinucleotide | cytosol | - | yiaE | -
IDOND: L-idonate 5-dehydrogenase | 5-Dehydro-D-gluconate + H+ + Nicotinamide adenine dinucleotide - reduced ⇌ L-Idonate + Nicotinamide adenine dinucleotide | cytosol | 1.1.1.264, 1.1.1.366 | idnD | -
2DGULRy: 2-dehydro-L-gulonate reductase (NADPH) | 2-Dehydro-L-gulonate + H+ + Nicotinamide adenine dinucleotide phosphate - reduced → L-Idonate + Nicotinamide adenine dinucleotide phosphate | cytosol | - | yiaE | -
DKGLCNR2x: 2,5-diketo-D-gluconate reductase (NADH) | 2,5-diketo-D-gluconate + H+ + Nicotinamide adenine dinucleotide - reduced → 5-Dehydro-D-gluconate + Nicotinamide adenine dinucleotide | cytosol | - | yiaE | -
IDOND2: L-indonate 5-dehydrogenase (NADP) | 5-Dehydro-D-gluconate + H+ + Nicotinamide adenine dinucleotide phosphate - reduced → L-Idonate + Nicotinamide adenine dinucleotide phosphate | cytosol | 1.1.1.264 | idnD | -
DKGLCNR2y: 2,5-diketo-D-gluconate reductase (NADPH) | 2,5-diketo-D-gluconate + H+ + Nicotinamide adenine dinucleotide phosphate - reduced → 5-Dehydro-D-gluconate + Nicotinamide adenine dinucleotide phosphate | cytosol | 1.1.1.215 | yiaE | -
DTARTD: D(-)-tartrate dehydratase | D-tartrate → H2O + Oxaloacetate | cytosol | 4.2.1.81 | fumA | -
FCLK: L-fuculokinase | ATP + L-fuculose → ADP + L-Fuculose 1-phosphate + H+ | cytosol | 2.7.1.51 | fucK | -
FRUK: Fructose-1-phosphate kinase | ATP + D-Fructose 1-phosphate → ADP + D-Fructose 1,6-bisphosphate + H+ | cytosol | 2.7.1.56 | fruK | -
CYTDH: Cytidine hydrolase | Cytidine + H2O → Cytosine + D-Ribose | cytosol | 3.2.2.3, 3.2.2.8 | yeiK or ybeK or yaaF | -
FRULYSE: Fructoselysine 3-epimerase | Psicoselysine ⇌ Fructoselysine | cytosol | - | yhfP | -
FRULYSK: Fructoselysine Kinase | ATP + Fructoselysine → ADP + Fructoselysine Phosphate + H+ | cytosol | - | yhfQ | -
G2PP: Glycerol-2-phosphate phosphatase | Glycerol 2-phosphate + H2O → Glycerol + Phosphate | cytosol | 3.1.3.19 | suhB | -
G2PPpp: Glycerol 2-phosphate phosphatase (periplasmic) | Glycerol 2-phosphate + H2O → Glycerol + Phosphate | periplasm | 3.1.3.19 | aphA | -
GALCTD: Galactarate dehydratase | D-Galactarate → 5-Dehydro-4-deoxy-D-glucarate + H2O | cytosol | 4.2.1.42 | yhaG | -
GLCRAL: 5-dehydro-4-deoxyglucarate aldolase | 5-Dehydro-4-deoxy-D-glucarate → 2-Hydroxy-3-oxopropanoate + Pyruvate | cytosol | 4.1.2.20 | yhaF | -
HPYRI: Hydroxypyruvate isomerase | Hydroxypyruvate ⇌ 2-Hydroxy-3-oxopropanoate | cytosol | 5.3.1.22 | gip | -
TRSARr: Tartronate semialdehyde reductase | 2-Hydroxy-3-oxopropanoate + H+ + Nicotinamide adenine dinucleotide - reduced ⇌ (R)-Glycerate + Nicotinamide adenine dinucleotide | cytosol | 1.1.1.60 | yhaE | -
GALCTLO: L-galactonate oxidoreductase | L-Galactonate + Nicotinamide adenine dinucleotide → H+ + Nicotinamide adenine dinucleotide - reduced + D-Tagaturonate | cytosol | 1.1.1. | yjjN | -
GUI2: Glucuronate isomerase (D-galacturonate) | D-Galacturonate ⇌ D-Tagaturonate | cytosol | 5.3.1.12 | uxaC | -
TAGURr: Tagaturonate reductase | D-Altronate + Nicotinamide adenine dinucleotide ⇌ H+ + Nicotinamide adenine dinucleotide - reduced + D-Tagaturonate | cytosol | 1.1.1.58 | uxaB | -
GALCTND: Galactonate dehydratase | D-Galactonate → 2-Dehydro-3-deoxy-D-galactonate + H2O | cytosol | 4.2.1.140, 4.2.1.6 | dgoD | -
DDGALK: 2-dehydro-3-deoxygalactonokinase | 2-Dehydro-3-deoxy-D-galactonate + ATP → 2-Dehydro-3-deoxy-D-galactonate 6-phosphate + ADP + H+ | cytosol | 2.7.1.58, 2.7.1.178 | dgoK | -
GLTPD: Galactitol-1-phosphate dehydrogenase | Galactitol 1-phosphate + Nicotinamide adenine dinucleotide ⇌ H+ + Nicotinamide adenine dinucleotide - reduced + D-Tagatose 6-phosphate | cytosol | 1.1.1.251 | gatD | -
PFK_2: Phosphofructokinase | ATP + D-Tagatose 6-phosphate → ADP + H+ + D-Tagatose 1,6-biphosphate | cytosol | 2.7.1.11, 2.7.1.144, 2.7.1.56 | pfkA | -
GALM2pp: Aldose-1-epimerase | Beta D-Galactose → D-Galactose | periplasm | 5.1.3.3 | galM | -
GALS3: A-galactosidase (melibiose) | H2O + Melibiose → D-Galactose + D-Glucose | cytosol | 3.2.1.22 | melA | -
GALKr: Galactokinase | ATP + D-Galactose ⇌ ADP + Alpha-D-Galactose 1-phosphate + H+ | cytosol | 2.7.1.6 | galK | -
GUI1: Glucuronate isomerase (D-glucuronate) | D-Glucuronate ⇌ D-Fructuronate | cytosol | 5.3.1.12 | uxaC | -
MANAO: Mannonate oxidoreductase | D-Mannonate + Nicotinamide adenine dinucleotide ⇌ D-Fructuronate + H+ + Nicotinamide adenine dinucleotide - reduced | cytosol | 1.1.1.57 | uxuB | -
HXCT: Acetyl-CoA:hexanoate-CoA transferase | Acetyl-CoA + Hexanoate (n-C6:0) → Acetate + Hexanoyl-CoA (n-C6:0CoA) | cytosol | 2.8.3.8 | atoD and atoA | -
HPYRRx: Hydroxypyruvate reductase (NADH) | H+ + Hydroxypyruvate + Nicotinamide adenine dinucleotide - reduced → (R)-Glycerate + Nicotinamide adenine dinucleotide | cytosol | 1.1.1.26, 1.1.1.29, 1.1.1.81 | ycdW or yiaE | -
HPYRRy: Hydroxypyruvate reductase (NADPH) | H+ + Hydroxypyruvate + Nicotinamide adenine dinucleotide phosphate - reduced → (R)-Glycerate + Nicotinamide adenine dinucleotide phosphate | cytosol | 1.1.1.79, 1.1.1.81 | ycdW or yiaE | -
LACZ: B-galactosidase | H2O + Lactose → D-Galactose + D-Glucose | cytosol | 3.2.1.23, 3.2.1.108 | lacZ | -
LACZpp: B-galactosidase | H2O + Lactose → D-Galactose + D-Glucose | periplasm | 3.2.1.23, 3.2.1.108 | bglX | -
LYXI: Lyxose isomerase | L-Lyxose → L-Xylulose | cytosol | 5.3.1.- | rhaA | -
XYLK2: L-xylulokinase | ATP + L-Xylulose → ADP + H+ + L-Xylulose 5-phosphate | cytosol | 2.7.1.53 | araB | -
MALDDH: Malate decarboxylating oxidoreductase (decarboxylating) | D-Malate + Nicotinamide adenine dinucleotide → CO2 + Nicotinamide adenine dinucleotide - reduced + Pyruvate | cytosol | 1.1.1.83 | yeaU | -
MANPGH: 2-O-alpha-mannosyl-6-phosphate-D-glycerate hydrolase | H2O + 2(alpha-D-Mannosyl-6-phosphate)-D-glycerate → (R)-Glycerate + D-Mannose 6-phosphate | cytosol | 3.2.1.170 | mngB | -
MN6PP: Mannose 6-phosphate phosphatase | H2O + D-Mannose 6-phosphate → D-Mannose + Phosphate | cytosol | - | SSON_0804 | -
HEX4: Hexokinase (D-mannose:ATP) | ATP + D-Mannose → ADP + H+ + D-Mannose 6-phosphate | cytosol | 2.7.1.1, 2.7.1.7 | - | -
PMANM: Phosphomannomutase | D-Mannose 1-phosphate ⇌ D-Mannose 6-phosphate | cytosol | 5.4.2.8 | cpsG | -
GLCRD: Glucarate dehydratase | D-Glucarate → 5-Dehydro-4-deoxy-D-glucarate + H2O | cytosol | 4.2.1.40 | ygcY or ygcX | -
MICITDr: 2-methylisocitrate dehydratase | Cis-2-Methylaconitate + H2O ⇌ Methylisocitrate | cytosol | 4.2.1.99 | acnB | -
MNNH: D-mannonate hydrolyase | D-Mannonate → 2-Dehydro-3-deoxy-D-gluconate + H2O | cytosol | 4.2.1.8 | uxuA | -
OP4ENH: 2-oxopent-4-enoate hydratase | H2O + 2-Oxopent-4-enoate → 4-Hydroxy-2-oxopentanoate | cytosol | 4.2.1.80 | mhpD | -
HOPNTAL: 4-hydroxy-2-oxopentanoate aldolase | 4-Hydroxy-2-oxopentanoate → Acetaldehyde + Pyruvate | cytosol | 4.1.3.39, 4.1.2.n4 | mhpE | -
ALDD2x: Aldehyde dehydrogenase (acetaldehyde, NAD) | Acetaldehyde + H2O + Nicotinamide adenine dinucleotide → Acetate + 2 H+ + Nicotinamide adenine dinucleotide - reduced | cytosol | 1.2.1.3, 1.2.1.5 | puuC | -
OBTFL: 2-Oxobutanoate formate lyase | 2-Oxobutanoate + Coenzyme A → Formate + Propanoyl-CoA | cytosol | 2.3.1.54 | ((pflA and pflB) and yfiD) or (pflA and pflB) or (pflA and tdcE) | -
FORCT: Formyl-CoA Transferase | Formyl-CoA(4-) + Oxalate ⇌ Formate + Oxalyl-CoA | cytosol | 2.8.3.16 | SSON_2465 | -
OXCDC: Oxalyl-CoA decarboxylase | H+ + Oxalyl-CoA → CO2 + Formyl-CoA(4-) | cytosol | 4.1.1.8 | SSON_2464 | -
PPCSCT: Propanoyl-CoA: succinate CoA-transferase | Propanoyl-CoA + Succinate → Propionate (n-C3:0) + Succinyl-CoA | cytosol | 2.8.3.1 | ygfH | -
ACCOAL: Acetate-CoA ligase (ADP-forming) | ATP + Coenzyme A + Propionate (n-C3:0) → ADP + Phosphate + Propanoyl-CoA | cytosol | 6.2.1.13 | acs | -
PTA2: Phosphate acetyltransferase | Phosphate + Propanoyl-CoA → Coenzyme A + Propanoyl phosphate | cytosol | 2.3.1.8, 2.3.1.222 | pta | -
PPAKr: Propionate kinase | ADP + Propanoyl phosphate ⇌ ATP + Propionate (n-C3:0) | cytosol | 2.7.2.15 | tdcD | -
MMM: Methylmalonyl-CoA mutase | Succinyl-CoA → (S)-Methylmalonyl-CoA | cytosol | - | sbm | -
MMCD: Methylmalonyl-CoA decarboxylase | H+ + (S)-Methylmalonyl-CoA → CO2 + Propanoyl-CoA | cytosol | 4.1.1.9, 4.1.1.41 | ygfG | -
MMM2: Methylmalonyl-CoA mutase | Succinyl-CoA → (R)-Methylmalonyl-CoA | cytosol | 5.4.99.2 | sbm | -
PGLYCP: Phosphoglycolate phosphatase | 2-Phosphoglycolate + H2O → Glycolate + Phosphate | cytosol | 3.1.3.18 | gph | -
PHYTSpp: Phytase (periplasm) | 6 H2O + Myo-Inositol hexakisphosphate → Myo-Inositol + 6 Phosphate | periplasm | - | appA | -
PPM2: Phosphopentomutase 2 (deoxyribose) | 2-Deoxy-D-ribose 1-phosphate ⇌ 2-Deoxy-D-ribose 5-phosphate | cytosol | 5.4.2.7 | deoB | -
DRPA: Deoxyribose-phosphate aldolase | 2-Deoxy-D-ribose 5-phosphate → Acetaldehyde + Glyceraldehyde 3-phosphate | cytosol | 4.1.2.4 | deoC | -
PPPNDO: Phenylpropanoate Dioxygenase | H+ + Nicotinamide adenine dinucleotide - reduced + O2 + Phenylpropanoate → Cis-3-(3-carboxyethyl)-3,5-cyclohexadiene-1,2-diol + Nicotinamide adenine dinucleotide | cytosol | 1.14.12.19 | hcaA1 and hcaA2 and hcaC and hcaD | -
DHPPD: 2,3-dihydroxyphenylpropionate dehydrogenase | Cis-3-(3-carboxyethyl)-3,5-cyclohexadiene-1,2-diol + Nicotinamide adenine dinucleotide → 3-(2,3-Dihydroxyphenyl)propanoate + H+ + Nicotinamide adenine dinucleotide - reduced | cytosol | 1.3.1.87 | hcaB | -
RMI: L-rhamnose isomerase | L-Rhamnose ⇌ L-Rhamnulose | cytosol | 5.3.1.14 | rhaA | -
RMK: Rhamnulokinase | ATP + L-Rhamnulose → ADP + H+ + L-Rhamnulose 1-phosphate | cytosol | 2.7.1.5 | rhaB | -
R1PK: Ribose 1-phosphokinase | ATP + Alpha-D-Ribose 1-phosphate → ADP + H+ + D-Ribose 1,5-bisphosphate | cytosol | - | - | -
R15BPK: Ribose-1,5-bisphosphokinase | ATP + D-Ribose 1,5-bisphosphate → ADP + 5-Phospho-alpha-D-ribose 1-diphosphate | cytosol | 2.7.4.23 | phnN | -
R5PPpp: Ribose 5-phosphate phosphatase | H2O + Alpha-D-Ribose 5-phosphate → Phosphate + D-Ribose | periplasm | - | aphA | -
UACGALPpp: UDP-N-acetyl-D-galactosamine pyrophosphohydrolase (periplasm) | H2O + UDP-N-acetyl-D-galactosamine → N-Acetyl-D-galactosamine 1-phosphate + 2 H+ + UMP | periplasm | 3.6.1.45 | ushA | -
ACGAL1PPpp: N-acetyl-D-galactosamine 1-phosphatase (periplasm) | N-Acetyl-D-galactosamine 1-phosphate + H2O → N-Acetyl-D-galactosamine + Phosphate | periplasm | 3.1.3.10 | - | -
UACGAMPpp: UDP-N-acetyl-D-glucosamine pyrophosphohydrolase (periplasm) | H2O + UDP-N-acetyl-D-glucosamine → N-Acetyl-D-glucosamine 1-phosphate + 2 H+ + UMP | periplasm | 3.6.1.45 | ushA | -
ACGAM1PPpp: N-acetyl-D-glucosamine 1-phosphatase (periplasm) | N-Acetyl-D-glucosamine 1-phosphate + H2O → N-Acetyl-D-glucosamine + Phosphate | periplasm | 3.1.3.10 | - | -
TARTD: L(+)-tartrate dehydratase | L-tartrate → H2O + Oxaloacetate | cytosol | 4.2.1.32 | ttdA and ttdB | -
XYLI1: Xylose isomerase | D-Xylose ⇌ D-Xylulose | cytosol | 5.3.1.5 | xylA | -
XYLK: Xylulokinase | ATP + D-Xylulose → ADP + H+ + D-Xylulose 5-phosphate | cytosol | 2.7.1.17 | araB or xylB | -
UDPGALPpp: UDPgalactose pyrophosphohydrolase | H2O + UDPgalactose → Alpha-D-Galactose 1-phosphate + 2 H+ + UMP | periplasm | 3.6.1.45 | ushA | -
GAL1PPpp: D-galactose 1-phosphatase | Alpha-D-Galactose 1-phosphate + H2O → D-Galactose + Phosphate | periplasm | 3.1.3.94 | agp | -
UDPGPpp: UDPglucose pyrophosphohydrolase | H2O + UDPglucose → D-Glucose 1-phosphate + 2 H+ + UMP | periplasm | 3.6.1.8, 3.6.1.45, 3.6.1.9 | ushA | -
UGLCURPpp: UDP-D-glucuronate pyrophosphohydrolase (periplasm) | H2O + UDP-D-glucuronate → D-Glucuronate 1-phosphate + 2 H+ + UMP | periplasm | - | ushA | -
GUR1PPpp: Glucuronate 1-phosphate phosphatase (periplasm) | D-Glucuronate 1-phosphate + H2O → D-Glucuronate + Phosphate | periplasm | - | - | -
TAUDO: Taurine dioxygenase | 2-Oxoglutarate + O2 + Taurine → Aminoacetaldehyde + CO2 + H+ + Sulfite + Succinate | cytosol | 1.14.11.17 | tauD | -
URIH: Uridine hydrolase | H2O + Uridine → D-Ribose + Uracil | cytosol | 3.2.2.3 | yeiK or ybeK or yaaF | -
TAG1PK: D Tagatose 1 phosphate kinase | ATP + D-Tagatose-1-phosphate → ADP + H+ + D-Tagatose 1,6-biphosphate | cytosol | - | pfkB | -
CHITPH: Chitobiose-6-phosphate hydrolase | Chitobiose-6-phosphate + H2O → N-Acetyl-D-glucosamine 6-phosphate + N-Acetyl-D-glucosamine | cytosol | - | celF | - Closed in the default model.
2HH24DDH1_copy1: 2hh24dd hydratase | 2-Hydroxyhepta-2-4-dienedioate + H2O → 2,4-Dihydroxyhept-2-enedioate | cytosol | - | hpaH | -
2HH24DDH1_copy2: 2hh24dd hydratase | 2-Hydroxyhepta-2-4-dienedioate + H2O ⇌ 2,4-Dihydroxyhept-2-enedioate | cytosol | - | hpaH | -
SUCR: Sucrose hydrolyzing enzyme | H2O + Sucrose → D-Fructose + D-Glucose | cytosol | 3.2.1.26, 3.2.1.10, 2.4.1.9, 2.4.1.10, 3.2.1.48, 3.2.1.20, 2.4.1.4 | SSON_2454 | -
SALCNH: Salicin hydrolase | H2O + Salicin → 2-(Hydroxymethyl)phenol + D-Glucose | cytosol | 3.2.1.21 | SSON_1595 | -
CLB6PH: Cellobiose hydrolase | Cellobiose 6 phosphate → D-Glucose 6-phosphate + D-Glucose | cytosol | 3.2.1.86 | SSON_1595 | -
CLBH: Cellobiose hydrolase | Cellobiose → 2 D-Glucose | cytosol | 3.2.1.21, 3.2.1.74 | SSON_1595 | -
GGGABADr: Gamma-glutamyl-gamma aminobutyric acid dehydrogenase | Gamma-glutamyl-gamma-butyraldehyde + H2O + Nicotinamide adenine dinucleotide phosphate ⇌ Gamma-glutamyl-gamma aminobutyric acid + 2 H+ + Nicotinamide adenine dinucleotide phosphate - reduced | cytosol | 1.2.1.- | puuC | -
GGGABAH: Gamma-glutamyl-gamma-aminobutyric acid hydrolase | Gamma-glutamyl-gamma aminobutyric acid + H2O → 4-Aminobutanoate + L-Glutamate | cytosol | 3.5.1.94 | ycjL | -
GGPTRCS: Gamma glutamyl putrescine synthase | ATP + L-Glutamate + Putrescine → ADP + Gamma-glutamyl-putrescine + H+ + Phosphate | cytosol | 6.3.1.11 | SSON_1843 | -
GGPTRCO: Gamma glutamyl putrescine oxidase | Gamma-glutamyl-putrescine + H2O + O2 → Gamma-glutamyl-gamma-butyraldehyde + Hydrogen peroxide + Ammonium | cytosol | - | ordL | -

Genes: yiaE, idnO, yrbH, gutQ, mhpA, amyA, bglA, atoD, atoA, acs, yaaF, yfeU, nanA, nagA, adhC, puuC, uxaA, malQ, yhcJ, yhcI, yjfR, araA, hcaA1, hcaA2, hcaC, hcaD, ygeX, hcaB, nfnB, celF, yafB, yqhE, dgoK, kdgK, mhpB, deoC, fumA, SSON_0804, fucK, ygbL, fucA, fruK, yeiK, ybeK, yhfN, yhfP, yhfQ, suhB, aphA, gpsA, SSON_2465, nagB, agp, glpK, yhaG, yjjN, dgoD, gatD, idnK, gntK, gldA, galK, galM, melA, uxaC, yajF, idnD, mhpE, gip, ycdW, sgaH, lacZ, bglX, fucO, ycjL, ordL, SSON_1843, rhaA, mtlD, yeaU, ylaD, manA, uxuB, mngB, yhaF, ygcY, ygcX, acnB, uxuA, malZ, malP, ygfG, sbm, mhpD, SSON_2464, pflA, pflB, yfiD, tdcE, pfkA, gph, appA, yqaB, pgm, tdcD, cpsG, ygfH, deoB, pta, rhaB, phnN, rhaD, rbsK, araB, sgaE, araD, treC, otsB, otsA, treF, yhaE, ushA, uxaB, sgaU, ttdA, ttdB, xylA, galE, xylB, galT, tauD, pfkB, hpaH, pduD, pduC, pduE, pduF, SSON_2454, SSON_1595